lipopolysaccharide, E. coli O26-B6
Rattus norvegicus, Comparative Toxicogenomics Database, MeSH C433788

Lipopolysaccharide, E. coli O26-B6 results in increased expression of protein:
- Bad, Bax, Cycs, Nfatc3, Nppa, Nppb (PMID 39109785)
- Il6, Rela (PMID 20975550)
- Itgb2, Pecam1 (PMID 21414398)
- Tnf (PMID 12509806)

Lipopolysaccharide, E. coli O26-B6 results in increased expression of mRNA:
- Ccl2, Cxcl2, Il1b (PMID 25305410)
- Il12b (PMID 31202640)
- Il6 (PMID 20975550)
- Nos2 (PMID 10373402)
- Tnf (PMID 12509806)

Lipopolysaccharide, E. coli O26-B6 results in increased phosphorylation of protein:
- Bax, Rela (PMID 39109785)
- Nfkbia (PMID 20975550)

Lipopolysaccharide, E. coli O26-B6 results in increased secretion of protein:
- Il10 (PMID 21564091)
- Il1b (PMID 21414398)
- Tnf (PMID 15081246)

Lipopolysaccharide, E. coli O26-B6 results in increased activity of protein:
- Mpo (PMID 25995762)
- Nos2 (PMID 21564091)

Lipopolysaccharide, E. coli O26-B6 results in decreased expression of protein:
- Nfkbia (PMID 20975550)
- Sell (PMID 21414398)

Lipopolysaccharide, E. coli O26-B6 affects the expression of mRNA:
- Tnfrsf11b, Tnfsf11 (PMID 21793936)

Lipopolysaccharide, E. coli O26-B6 affects the expression of protein:
- Tnfrsf11b, Tnfsf11 (PMID 21793936)

Lipopolysaccharide, E. coli O26-B6 results in increased cleavage of protein:
- Casp3 (PMID 39109785)

Lipopolysaccharide, E. coli O26-B6 results in decreased activity of protein:
- Cat (PMID 25995762)

Lipopolysaccharide, E. coli O26-B6 affects the localization of protein:
- Ppara (PMID 31787870)

Interactions in context:
- Calcineurin Inhibitors inhibits the reaction [[lipopolysaccharide, E. coli O26-B6 co-treated with IGF2R protein] results in increased expression of BAD protein] (PMID 39109785)
- Cyclosporine inhibits the reaction [[lipopolysaccharide, E. coli O26-B6 co-treated with IGF2R protein] results in increased expression of BAD protein] (PMID 39109785)
- [lipopolysaccharide, E. coli O26-B6 co-treated with IGF2R protein] results in increased expression of BAD protein (PMID 39109785)
- [IGF2R protein co-treated with lipopolysaccharide, E. coli O26-B6] results in increased phosphorylation of BAX protein (PMID 39109785)
- IGF2R protein promotes the reaction [lipopolysaccharide, E. coli O26-B6 results in increased expression of BAX protein] (PMID 39109785)
- lipopolysaccharide, E. coli O26-B6 promotes the reaction [IGF2R protein results in increased expression of BAX protein] (PMID 39109785)
- Calcineurin Inhibitors inhibits the reaction [IGF2 protein promotes the reaction [lipopolysaccharide, E. coli O26-B6 results in increased cleavage of CASP3 protein]] (PMID 39109785)
- Calcineurin Inhibitors inhibits the reaction [[lipopolysaccharide, E. coli O26-B6 co-treated with IGF2R protein] results in increased cleavage of CASP3 protein] (PMID 39109785)
- Calcineurin Inhibitors inhibits the reaction [lipopolysaccharide, E. coli O26-B6 promotes the reaction [IGF2 protein results in increased cleavage of CASP3 protein]] (PMID 39109785)
- Cyclosporine inhibits the reaction [IGF2 protein promotes the reaction [lipopolysaccharide, E. coli O26-B6 results in increased cleavage of CASP3 protein]] (PMID 39109785)
- Cyclosporine inhibits the reaction [[lipopolysaccharide, E. coli O26-B6 co-treated with IGF2R protein] results in increased cleavage of CASP3 protein] (PMID 39109785)
- Cyclosporine inhibits the reaction [lipopolysaccharide, E. coli O26-B6 promotes the reaction [IGF2 protein results in increased cleavage of CASP3 protein]] (PMID 39109785)
- IGF2 protein promotes the reaction [lipopolysaccharide, E. coli O26-B6 results in increased cleavage of CASP3 protein] (PMID 39109785)
- [lipopolysaccharide, E. coli O26-B6 co-treated with IGF2R protein] results in increased cleavage of CASP3 protein (PMID 39109785)
- lipopolysaccharide, E. coli O26-B6 promotes the reaction [IGF2R protein results in increased cleavage of CASP3 protein] (PMID 39109785)
- Quercetin inhibits the reaction [lipopolysaccharide, E. coli O26-B6 results in decreased activity of CAT protein] (PMID 25995762)
- Raloxifene Hydrochloride inhibits the reaction [lipopolysaccharide, E. coli O26-B6 results in increased expression of CCL2 mRNA] (PMID 25305410)
- Tamoxifen inhibits the reaction [lipopolysaccharide, E. coli O26-B6 results in increased expression of CCL2 mRNA] (PMID 25305410)
- Raloxifene Hydrochloride inhibits the reaction [lipopolysaccharide, E. coli O26-B6 results in increased expression of CXCL2 mRNA] (PMID 25305410)
- Tamoxifen inhibits the reaction [lipopolysaccharide, E. coli O26-B6 results in increased expression of CXCL2 mRNA] (PMID 25305410)
- Calcineurin Inhibitors inhibits the reaction [IGF2R protein promotes the reaction [lipopolysaccharide, E. coli O26-B6 results in increased expression of CYCS protein]] (PMID 39109785)
- Calcineurin Inhibitors inhibits the reaction [lipopolysaccharide, E. coli O26-B6 promotes the reaction [IGF2R protein results in increased expression of CYCS protein]] (PMID 39109785)
- Cyclosporine inhibits the reaction [IGF2R protein promotes the reaction [lipopolysaccharide, E. coli O26-B6 results in increased expression of CYCS protein]] (PMID 39109785)
- Cyclosporine inhibits the reaction [lipopolysaccharide, E. coli O26-B6 promotes the reaction [IGF2R protein results in increased expression of CYCS protein]] (PMID 39109785)
- IGF2R protein promotes the reaction [lipopolysaccharide, E. coli O26-B6 results in increased expression of CYCS protein] (PMID 39109785)
- lipopolysaccharide, E. coli O26-B6 promotes the reaction [IGF2R protein results in increased expression of CYCS protein] (PMID 39109785)
- Calcineurin Inhibitors inhibits the reaction [[IGF2R protein co-treated with lipopolysaccharide, E. coli O26-B6] results in increased expression of IL6 protein] (PMID 39109785)
- Calcineurin Inhibitors inhibits the reaction [[IGF2R protein co-treated with lipopolysaccharide, E. coli O26-B6] results in increased expression of NPPA protein] (PMID 39109785)
- Calcineurin Inhibitors inhibits the reaction [[IGF2R protein co-treated with lipopolysaccharide, E. coli O26-B6] results in increased expression of NPPB protein] (PMID 39109785)
- Calcineurin Inhibitors inhibits the reaction [[IGF2R protein co-treated with lipopolysaccharide, E. coli O26-B6] results in increased expression of TNF protein] (PMID 39109785)
- Calcineurin Inhibitors inhibits the reaction [IGF2R protein promotes the reaction [lipopolysaccharide, E. coli O26-B6 results in increased expression of NFATC3 protein]] (PMID 39109785)
- Calcineurin Inhibitors inhibits the reaction [[lipopolysaccharide, E. coli O26-B6 co-treated with IGF2R protein] results in increased expression of MYH7 protein] (PMID 39109785)
- Calcineurin Inhibitors inhibits the reaction [[lipopolysaccharide, E. coli O26-B6 co-treated with IGF2R protein] results in increased expression of PPP3CA protein] (PMID 39109785)
- Calcineurin Inhibitors inhibits the reaction [[lipopolysaccharide, E. coli O26-B6 co-treated with IGF2R protein] results in increased phosphorylation of RELA protein] (PMID 39109785)
- Cyclosporine inhibits the reaction [[IGF2R protein co-treated with lipopolysaccharide, E. coli O26-B6] results in increased expression of IL6 protein] (PMID 39109785)
- Cyclosporine inhibits the reaction [[IGF2R protein co-treated with lipopolysaccharide, E. coli O26-B6] results in increased expression of NPPA protein] (PMID 39109785)
- Cyclosporine inhibits the reaction [[IGF2R protein co-treated with lipopolysaccharide, E. coli O26-B6] results in increased expression of NPPB protein] (PMID 39109785)
- Cyclosporine inhibits the reaction [[IGF2R protein co-treated with lipopolysaccharide, E. coli O26-B6] results in increased expression of TNF protein] (PMID 39109785)
- Cyclosporine inhibits the reaction [IGF2R protein promotes the reaction [lipopolysaccharide, E. coli O26-B6 results in increased expression of NFATC3 protein]] (PMID 39109785)
- Cyclosporine inhibits the reaction [[lipopolysaccharide, E. coli O26-B6 co-treated with IGF2R protein] results in increased expression of MYH7 protein] (PMID 39109785)
- Cyclosporine inhibits the reaction [[lipopolysaccharide, E. coli O26-B6 co-treated with IGF2R protein] results in increased expression of PPP3CA protein] (PMID 39109785)
- Cyclosporine inhibits the reaction [[lipopolysaccharide, E. coli O26-B6 co-treated with IGF2R protein] results in increased phosphorylation of RELA protein] (PMID 39109785)
- [IGF2R protein co-treated with lipopolysaccharide, E. coli O26-B6] results in increased expression of IL6 protein (PMID 39109785)
- [IGF2R protein co-treated with lipopolysaccharide, E. coli O26-B6] results in increased expression of NPPA protein (PMID 39109785)
- [IGF2R protein co-treated with lipopolysaccharide, E. coli O26-B6] results in increased expression of NPPB protein (PMID 39109785)
- [IGF2R protein co-treated with lipopolysaccharide, E. coli O26-B6] results in increased expression of TNF protein (PMID 39109785)
- IGF2R protein promotes the reaction [lipopolysaccharide, E. coli O26-B6 results in increased expression of NFATC3 protein] (PMID 39109785)
- [lipopolysaccharide, E. coli O26-B6 co-treated with IGF2R protein] results in increased expression of and results in increased phosphorylation of RELA protein (PMID 39109785)
- [lipopolysaccharide, E. coli O26-B6 co-treated with IGF2R protein] results in increased expression of MYH7 protein (PMID 39109785)
- [lipopolysaccharide, E. coli O26-B6 co-treated with IGF2R protein] results in increased expression of PPP3CA protein (PMID 39109785)
- lipopolysaccharide, E. coli O26-B6 promotes the reaction [IGF2R protein results in increased expression of TNF protein] (PMID 39109785)
- Fulvestrant inhibits the reaction [Raloxifene Hydrochloride inhibits the reaction [lipopolysaccharide, E. coli O26-B6 results in increased expression of IL1B mRNA]] (PMID 25305410)
- Fulvestrant inhibits the reaction [Tamoxifen inhibits the reaction [lipopolysaccharide, E. coli O26-B6 results in increased expression of IL1B mRNA]] (PMID 25305410)
- Raloxifene Hydrochloride inhibits the reaction [lipopolysaccharide, E. coli O26-B6 results in increased expression of IL1B mRNA] (PMID 25305410)
- Raloxifene Hydrochloride inhibits the reaction [lipopolysaccharide, E. coli O26-B6 results in increased secretion of IL1B protein] (PMID 25305410)
- Tamoxifen inhibits the reaction [lipopolysaccharide, E. coli O26-B6 results in increased expression of IL1B mRNA] (PMID 25305410)
- Tamoxifen inhibits the reaction [lipopolysaccharide, E. coli O26-B6 results in increased secretion of IL1B protein] (PMID 25305410)
- Niacin inhibits the reaction [lipopolysaccharide, E. coli O26-B6 results in increased expression of IL6 mRNA] (PMID 20975550)
- Niacin inhibits the reaction [lipopolysaccharide, E. coli O26-B6 results in increased expression of IL6 protein] (PMID 20975550)
- Quercetin inhibits the reaction [lipopolysaccharide, E. coli O26-B6 results in increased expression of IL6 protein] (PMID 25995762)
- Chlorogenic Acid inhibits the reaction [lipopolysaccharide, E. coli O26-B6 results in increased expression of ITGB2 protein] (PMID 21414398)
- Quercetin inhibits the reaction [lipopolysaccharide, E. coli O26-B6 results in increased activity of MPO protein] (PMID 25995762)
- lipopolysaccharide, E. coli O26-B6 results in increased activity of [RELA protein binds to NFKB1 protein] (PMID 12426138)
- Mercuric Chloride inhibits the reaction [lipopolysaccharide, E. coli O26-B6 results in increased activity of [RELA protein binds to NFKB1 protein]] (PMID 12426138)
- Niacin inhibits the reaction [lipopolysaccharide, E. coli O26-B6 results in decreased expression of NFKBIA protein] (PMID 20975550)
- Niacin inhibits the reaction [lipopolysaccharide, E. coli O26-B6 results in increased phosphorylation of NFKBIA protein] (PMID 20975550)
- hard metal promotes the reaction [lipopolysaccharide, E. coli O26-B6 results in increased expression of and results in increased activity of NOS2 protein] (PMID 10373402)
- hard metal promotes the reaction [lipopolysaccharide, E. coli O26-B6 results in increased expression of NOS2 mRNA] (PMID 10373402)
- lipopolysaccharide, E. coli O26-B6 results in increased expression of and results in increased activity of NOS2 protein (PMID 10373402)
- neurostatin inhibits the reaction [lipopolysaccharide, E. coli O26-B6 results in increased expression of NOS2 mRNA] (PMID 31202640)
- [lipopolysaccharide, E. coli O26-B6 co-treated with hard metal] results in decreased expression of and results in decreased activity of NOS3 protein (PMID 10373402)
- lipopolysaccharide, E. coli O26-B6 results in decreased expression of and results in decreased activity of NOS3 protein (PMID 10373402)
- Chlorogenic Acid inhibits the reaction [lipopolysaccharide, E. coli O26-B6 results in increased expression of PECAM1 protein] (PMID 21414398)
- glyceryl 2-arachidonate affects the reaction [lipopolysaccharide, E. coli O26-B6 affects the localization of PPARA protein] (PMID 31787870)
- [palmidrol co-treated with glyceryl 2-arachidonate] affects the reaction [lipopolysaccharide, E. coli O26-B6 affects the localization of PPARA protein] (PMID 31787870)
- lipopolysaccharide, E. coli O26-B6 results in increased expression of and results in increased activity of RELA protein (PMID 20975550)
- Niacin inhibits the reaction [lipopolysaccharide, E. coli O26-B6 results in increased expression of and results in increased activity of RELA protein] (PMID 20975550)
- [Chlorogenic Acid co-treated with lipopolysaccharide, E. coli O26-B6] results in increased expression of SELL protein (PMID 21414398)
- Chlorogenic Acid inhibits the reaction [lipopolysaccharide, E. coli O26-B6 results in decreased expression of SELL protein] (PMID 21414398)
- 3-(2-hydroxy-4-(1,1-dimethylheptyl)phenyl)-4-(3-hydroxypropyl)cyclohexanol inhibits the reaction [lipopolysaccharide, E. coli O26-B6 results in increased expression of TNF protein] (PMID 12509806)
- (3R)-((2,3-dihydro-5-methyl-3-((4-morpholinyl)methyl)pyrrolo-(1,2,3-de)-1,4-benzoxazin-6-yl)(1-naphthalenyl))methanone inhibits the reaction [lipopolysaccharide, E. coli O26-B6 results in increased expression of TNF protein] (PMID 12509806)
- anandamide inhibits the reaction [lipopolysaccharide, E. coli O26-B6 results in increased expression of TNF protein] (PMID 12509806)
- Bucladesine inhibits the reaction [Dopamine inhibits the reaction [lipopolysaccharide, E. coli O26-B6 results in increased secretion of TNF protein]] (PMID 15081246)
- Bucladesine inhibits the reaction [lipopolysaccharide, E. coli O26-B6 results in increased expression of TNF protein] (PMID 12509806)
- Colforsin inhibits the reaction [Dopamine inhibits the reaction [lipopolysaccharide, E. coli O26-B6 results in increased secretion of TNF protein]] (PMID 15081246)
- Colforsin inhibits the reaction [lipopolysaccharide, E. coli O26-B6 results in increased expression of TNF protein] (PMID 12509806)
- Dopamine inhibits the reaction [lipopolysaccharide, E. coli O26-B6 results in increased secretion of TNF protein] (PMID 15081246)
- Fulvestrant inhibits the reaction [Raloxifene Hydrochloride inhibits the reaction [lipopolysaccharide, E. coli O26-B6 results in increased expression of TNF mRNA]] (PMID 25305410)
- Fulvestrant inhibits the reaction [Tamoxifen inhibits the reaction [lipopolysaccharide, E. coli O26-B6 results in increased expression of TNF mRNA]] (PMID 25305410)
- glyceryl 2-arachidonate inhibits the reaction [lipopolysaccharide, E. coli O26-B6 results in increased expression of TNF protein] (PMID 12509806)
- HU 211 inhibits the reaction [lipopolysaccharide, E. coli O26-B6 results in increased expression of TNF protein] (PMID 12509806)
- ICI 118551 inhibits the reaction [Dopamine inhibits the reaction [lipopolysaccharide, E. coli O26-B6 results in increased secretion of TNF protein]] (PMID 15081246)
- Isoproterenol inhibits the reaction [lipopolysaccharide, E. coli O26-B6 results in increased secretion of TNF protein] (PMID 15081246)
- Metoprolol inhibits the reaction [Dopamine inhibits the reaction [lipopolysaccharide, E. coli O26-B6 results in increased secretion of TNF protein]] (PMID 15081246)
- Niacin inhibits the reaction [lipopolysaccharide, E. coli O26-B6 results in increased expression of TNF mRNA] (PMID 20975550)
- Niacin inhibits the reaction [lipopolysaccharide, E. coli O26-B6 results in increased expression of TNF protein] (PMID 20975550)
- Norepinephrine inhibits the reaction [lipopolysaccharide, E. coli O26-B6 results in increased secretion of TNF protein] (PMID 15081246)
- Propranolol inhibits the reaction [Dopamine inhibits the reaction [lipopolysaccharide, E. coli O26-B6 results in increased secretion of TNF protein]] (PMID 15081246)
- Quercetin inhibits the reaction [lipopolysaccharide, E. coli O26-B6 results in increased expression of TNF protein] (PMID 25995762)
- Raloxifene Hydrochloride inhibits the reaction [lipopolysaccharide, E. coli O26-B6 results in increased expression of TNF mRNA] (PMID 25305410)
- Raloxifene Hydrochloride inhibits the reaction [lipopolysaccharide, E. coli O26-B6 results in increased secretion of TNF protein] (PMID 25305410)
- Tamoxifen inhibits the reaction [lipopolysaccharide, E. coli O26-B6 results in increased expression of TNF mRNA] (PMID 25305410)
- Tamoxifen inhibits the reaction [lipopolysaccharide, E. coli O26-B6 results in increased secretion of TNF protein] (PMID 25305410)

Effects on cell and tissue processes:
- Calcineurin Inhibitors inhibits the reaction [IGF2R protein promotes the reaction [lipopolysaccharide, E. coli O26-B6 results in increased apoptotic process]], in Myoblasts, Cardiac, Cell Line, Transformed (PMID 39109785)
- Calcineurin Inhibitors inhibits the reaction [lipopolysaccharide, E. coli O26-B6 promotes the reaction [IGF2R protein results in increased apoptotic process]], in Myoblasts, Cardiac, Cell Line, Transformed (PMID 39109785)
- Cyclosporine inhibits the reaction [IGF2R protein promotes the reaction [lipopolysaccharide, E. coli O26-B6 results in increased apoptotic process]], in Myoblasts, Cardiac, Cell Line, Transformed (PMID 39109785)
- Cyclosporine inhibits the reaction [lipopolysaccharide, E. coli O26-B6 promotes the reaction [IGF2R protein results in increased apoptotic process]], in Myoblasts, Cardiac, Cell Line, Transformed (PMID 39109785)
- IGF2R protein promotes the reaction [lipopolysaccharide, E. coli O26-B6 results in increased apoptotic process], in Myoblasts, Cardiac, Cell Line, Transformed (PMID 39109785)
- lipopolysaccharide, E. coli O26-B6 promotes the reaction [IGF2R protein results in increased apoptotic process], in Myoblasts, Cardiac, Cell Line, Transformed (PMID 39109785)
- lipopolysaccharide, E. coli O26-B6 results in increased apoptotic process, in Myoblasts, Cardiac, Cell Line, Transformed (PMID 39109785)
- lipopolysaccharide, E. coli O26-B6 results in increased cell adhesion molecule production, in Microvessels, Endothelial Cells, Cells, Cultured (PMID 21414398)
- 2,2',4,4'-tetrahydroxybenzophenone promotes the reaction [lipopolysaccharide, E. coli O26-B6 results in increased cell population proliferation], in Spleen (PMID 29660579)
- lipopolysaccharide, E. coli O26-B6 results in increased cell population proliferation, in Spleen (PMID 29660579)
- IGF2R protein promotes the reaction [lipopolysaccharide, E. coli O26-B6 results in decreased cellular metabolic process], in Myoblasts, Cardiac, Cell Line, Transformed (PMID 39109785)
- lipopolysaccharide, E. coli O26-B6 results in decreased cellular metabolic process, in Myoblasts, Cardiac, Cell Line, Transformed (PMID 39109785)
- lipopolysaccharide, E. coli O26-B6 results in decreased glutathione peroxidase activity, in Lung (PMID 25995762)
- Quercetin inhibits the reaction [lipopolysaccharide, E. coli O26-B6 results in decreased glutathione peroxidase activity], in Lung (PMID 25995762)
- Chlorogenic Acid inhibits the reaction [lipopolysaccharide, E. coli O26-B6 results in increased heterotypic cell-cell adhesion], in Microvessels, Endothelial Cells, Cells, Cultured (PMID 21414398)
- lipopolysaccharide, E. coli O26-B6 results in increased heterotypic cell-cell adhesion, in Microvessels, Endothelial Cells, Cells, Cultured (PMID 21414398)
- lipopolysaccharide, E. coli O26-B6 results in increased leukocyte migration involved in inflammatory response, in Lung (PMID 25995762)
- Quercetin inhibits the reaction [lipopolysaccharide, E. coli O26-B6 results in increased leukocyte migration involved in inflammatory response], in Lung (PMID 25995762)
- lipopolysaccharide, E. coli O26-B6 results in increased lipid catabolic process, in Lung (PMID 25995762)
- Quercetin inhibits the reaction [lipopolysaccharide, E. coli O26-B6 results in increased lipid catabolic process], in Lung (PMID 25995762)
- lipopolysaccharide, E. coli O26-B6 results in increased microglial cell activation, in Prosencephalon, Microglia, Cells, Cultured (PMID 31202640)
- neurostatin inhibits the reaction [lipopolysaccharide, E. coli O26-B6 results in increased microglial cell activation], in Prosencephalon, Microglia, Cells, Cultured (PMID 31202640)
- lipopolysaccharide, E. coli O26-B6 results in increased neuron projection arborization, in Brain, Microglia, Cells, Cultured (PMID 31787870)
- [palmidrol co-treated with glyceryl 2-arachidonate] inhibits the reaction [lipopolysaccharide, E. coli O26-B6 results in increased neuron projection arborization], in Brain, Microglia, Cells, Cultured (PMID 31787870)
- palmidrol inhibits the reaction [lipopolysaccharide, E. coli O26-B6 results in increased neuron projection arborization], in Brain, Microglia, Cells, Cultured (PMID 31787870)
- lipopolysaccharide, E. coli O26-B6 results in increased positive regulation of cellular extravasation, in Iris, Leukocytes, Mononuclear (PMID 11766996)
- N-(oxo-5,6-dihydrophenanthridin-2-yl)-N,N-dimethylacetamide hydrochloride inhibits the reaction [lipopolysaccharide, E. coli O26-B6 results in increased positive regulation of cellular extravasation], in Iris, Leukocytes, Mononuclear (PMID 11766996)
- glyceryl 2-arachidonate promotes the reaction [[lipopolysaccharide, E. coli O26-B6 affects reactive nitrogen species metabolic process] which results in increased abundance of Nitrites], in Brain, Microglia, Cells, Cultured (PMID 31787870)
- lipopolysaccharide, E. coli O26-B6 affects reactive nitrogen species metabolic process, in Brain, Microglia, Cells, Cultured (PMID 31787870)
- [lipopolysaccharide, E. coli O26-B6 affects reactive nitrogen species metabolic process] which results in increased abundance of Nitrites, in Brain, Microglia, Cells, Cultured (PMID 31787870)
- [palmidrol co-treated with glyceryl 2-arachidonate] promotes the reaction [[lipopolysaccharide, E. coli O26-B6 affects reactive nitrogen species metabolic process] which results in increased abundance of Nitrites], in Brain, Microglia, Cells, Cultured (PMID 31787870)
- palmidrol inhibits the reaction [[lipopolysaccharide, E. coli O26-B6 affects reactive nitrogen species metabolic process] which results in increased abundance of Nitrites], in Brain, Microglia, Cells, Cultured (PMID 31787870)
- Calcineurin Inhibitors inhibits the reaction [IGF2R protein promotes the reaction [lipopolysaccharide, E. coli O26-B6 affects regulation of cell size]], in Myoblasts, Cardiac, Cell Line, Transformed (PMID 39109785)
- Calcineurin Inhibitors inhibits the reaction [lipopolysaccharide, E. coli O26-B6 promotes the reaction [IGF2R protein affects regulation of cell size]], in Myoblasts, Cardiac, Cell Line, Transformed (PMID 39109785)
- Cyclosporine inhibits the reaction [IGF2R protein promotes the reaction [lipopolysaccharide, E. coli O26-B6 affects regulation of cell size]], in Myoblasts, Cardiac, Cell Line, Transformed (PMID 39109785)
- Cyclosporine inhibits the reaction [lipopolysaccharide, E. coli O26-B6 promotes the reaction [IGF2R protein affects regulation of cell size]], in Myoblasts, Cardiac, Cell Line, Transformed (PMID 39109785)
- IGF2R protein promotes the reaction [lipopolysaccharide, E. coli O26-B6 affects regulation of cell size], in Myoblasts, Cardiac, Cell Line, Transformed (PMID 39109785)
- lipopolysaccharide, E. coli O26-B6 affects regulation of cell size, in Myoblasts, Cardiac, Cell Line, Transformed (PMID 39109785)
- lipopolysaccharide, E. coli O26-B6 promotes the reaction [IGF2R protein affects regulation of cell size], in Myoblasts, Cardiac, Cell Line, Transformed (PMID 39109785)
- lipopolysaccharide, E. coli O26-B6 results in decreased superoxide dismutase activity, in Lung (PMID 25995762)
- Quercetin inhibits the reaction [lipopolysaccharide, E. coli O26-B6 results in decreased superoxide dismutase activity], in Lung (PMID 25995762)
